MNXR159538: Maltosyltransferase 4 units specific

Reaction: Glycogen 4 units linear glucan + 2 phosphate = 2 Alpha-maltose 1-phosphate
Not balanced or not checked.
Compounds:
- Glycogen 4 units linear glucan (MNXM1093066; biggM:glyg4n)
- phosphate (MNXM9; chebi:43474), HO4P, charge -2, SMILES [H]OP(=O)([O-])[O-]
- Alpha-maltose 1-phosphate (MNXM1093343; biggM:malt1p)

The same reaction in each source database:
- BiGG MALTT (Maltosyltransferase 4 units specific): 2 Phosphate + Glycogen  4 units  linear glucan = 2 Alpha-maltose 1-phosphate
